Type: chemical
Organism: Homo sapiens

Targets:
[this chemical] down-regulates the activity of PSMB1 by chemical inhibition. PMID 21504411
[this chemical] down-regulates the activity of PSMB2 by chemical inhibition. PMID 21504411
[this chemical] down-regulates the activity of PSMB5 by chemical inhibition. PMID 19428245
[this chemical] down-regulates the activity of PSMD1 by chemical inhibition. PMID 21504411
[this chemical] down-regulates the activity of PSMD2 by chemical inhibition. PMID 21504411

Regulator: bortezomib
Identifier: CHEBI:52717